Molybdopterin biosynthesis in Haloquadratum walsbyi (strain DSM 16790 / HBSQ001)

Class: Cofactor biosynthesis

Member: Probable GTP 3',8-cyclase, gene moaA (HQ_2948A), UniProt Q18G49, EC 4.1.99.22
  GTP + AH2 + S-adenosyl-L-methionine = (8S)-3',8-cyclo-7,8-dihydroguanosine 5'-triphosphate + 5'-deoxyadenosine + L-methionine + A + H(+) [RHEA:49576]
  Cofactors: [4Fe-4S] cluster
  Evidence for the pathway: by sequence model
